NAD+ + 3-Methoxy-4-hydroxy-phenyl-glycolaldehyde + H2O = NADH + 3-Methoxy-4-hydroxy-mandelic acid ( Tyrosine metabolism )

Organism: Homo sapiens
Source: INOH (Pathway Commons 12) MI0032477

Steps:

Step 1: Oxidation/reduction
H2O + 3-Methoxy-4-hydroxy-phenyl-glycolaldehyde + NAD+ <=> NADH + 3-Methoxy-4-hydroxy-mandelic acid
Takes place in: cell
Catalyst: ALDH3B1 | ALDH3A1 | ALDH1A3 | ALDH3B2

Participating genes (4): ALDH1A3, ALDH3A1, ALDH3B1, ALDH3B2